Mtrf1: innate immunity interactions
Curated in InnateDB. Organism: Mus musculus.

Stat4 interacts with Mtrf1 (transcriptional regulation; Mtrf1 dna). chromatin immunoprecipitation array, CD4-positive helper T cell, PMID 19710469